iCHOv1: CHOLESTEROL METABOLISM
Organism: Cricetulus griseus
49 reactions and 26 genes.

reaction | equation | compartment | EC | gene rule | PMID
CHOLESACATc: Esterification of cholesterol to cholesterol ester within enterocytes | Rtotalcoa c + Chsterol c -> CoA + Cholesterol ester | cytosol | - | Soat1 or Soat2 | -
HMGCOARx: Hydroxymethylglutaryl CoA reductase (ir) | 2 H+ + Hydroxymethylglutaryl CoA + 2 NADPH -> CoA + R Mevalonate + 2 NADP+ | peroxisome/glyoxysome | 1.1.1.34 | Hmgcr | -
MEVK1x: Mevalonate kinase (atp) | ATP + R Mevalonate -> R 5 Phosphomevalonate + ADP + H+ | peroxisome/glyoxysome | 2.7.1.36 | Mvk | -
PMEVKx: Phosphomevalonate kinase | R 5 Phosphomevalonate + ATP -> R 5 Diphosphomevalonate + ADP | peroxisome/glyoxysome | 2.7.4.2 | Pmvk | -
DPMVDx: Diphosphomevalonate decarboxylase | R 5 Diphosphomevalonate + ATP -> ADP + CO2 + Isopentenyl diphosphate + Phosphate | peroxisome/glyoxysome | 4.1.1.33 | Mvd | -
DMATTx: Dimethylallyltranstransferase | Dimethylallyl diphosphate + Isopentenyl diphosphate -> Geranyl diphosphate + Diphosphate | peroxisome/glyoxysome | 2.5.1.1 | Fdps | -
GRTTx: Geranyltranstransferase | Geranyl diphosphate + Isopentenyl diphosphate -> Farnesyl diphosphate + Diphosphate | peroxisome/glyoxysome | 2.5.1.10 | Fdps | -
IPDDIx: Isopentenyl-diphosphate D-isomerase | Isopentenyl diphosphate <-> Dimethylallyl diphosphate | peroxisome/glyoxysome | 5.3.3.2 | Idi1 or Idi2 | -
HMGLr: Hydroxymethylglutaryl-CoA lyase | Hydroxymethylglutaryl CoA -> Acetoacetate + Acetyl-CoA | endoplasmic reticulum | 4.1.3.4 | Hmgcll1 | -
HMGLx: Hydroxymethylglutaryl-CoA lyase | Hydroxymethylglutaryl CoA -> Acetoacetate + Acetyl-CoA | peroxisome/glyoxysome | 4.1.3.4 | Hmgcl | -
ACACT1x: Acetyl-CoA:acetyl-CoA C-acetyltransferase | 2 Acetyl-CoA -> Acetoacetyl-CoA + CoA | peroxisome/glyoxysome | 2.3.1.9 | Acat1 | -
r0463: (S)-3-Hydroxy-3-methylglutaryl-CoA acetoacetyl-CoA-lyase (CoA-acetylating) Synthesis and degradation of ketone bodies / Valine, leucine and isoleucine degradation / Butanoate metabolism EC:2.3.3.10 | CoA + H+ + Hydroxymethylglutaryl CoA <-> Acetoacetyl-CoA + Acetyl-CoA + H2O | peroxisome/glyoxysome | 2.3.3.10 | - | -
P450SCC1m: Cholesterol monooxygenase | Chsterol c + H+ + NADPH + O2 -> 20alpha-hydroxy cholesterol + H2O + NADP+ | mitochondria | 1.14.15.6 | - | -
RE2220C: RE2220 | Cholesta-5,7-dien-3beta-ol + H+ + NADH + O2 -> 27alpha-hydroxy-7-dehydrocholesterol + H2O + NAD+ | cytosol | - | - | -
RE2410C: 7-Dehydrocholesterol Reductase | 7-Dehydrodesmosterol + H+ + NADPH <-> Desmosterol; 3beta-cholesta-5,24-dien-3-ol + NADP+ | cytosol | 1.3.1.21 | - | -
RE3134R: RE3134 | 4,4-dimethylcholesta-8(9),14-dien-3beta-ol + H+ + NADPH <-> 4,4-dimethylcholesta-8(9)-en-3beta-ol + NADP+ | endoplasmic reticulum | - | Tm7sf2 | -
CHLSTD78I: 5alpha-cholest-7-en-3beta-ol delta7-delta8-isomerase | 5alpha-cholest-8-en-3beta-ol <-> 5alpha-Cholest-7-en-3beta-ol | cytosol | 5.3.3.5 | Ebp | -
RE3372C: RE3372 | Dimethylallyl diphosphate + Farnesyl diphosphate <-> Trans,trans,cis-geranyl-geranyl-PP + Diphosphate | cytosol | - | - | -
SOAT11_cho: Sterol O-acyltransferase (acyl-Coenzyme A: cholesterol acyltransferase) 1 | R group 1 Coenzyme A + Chsterol c -> CoA + Cholesterol ester | cytosol | - | Soat1 or Soat2 | -
SOAT12_cho: Sterol O-acyltransferase (acyl-Coenzyme A: cholesterol acyltransferase) 1 | R group 2 Coenzyme A + Chsterol c -> CoA + Cholesterol ester | cytosol | - | Soat1 or Soat2 | -
SQLSr: Squalene synthase | 2 Farnesyl diphosphate + H+ + NADPH -> NADP+ + 2 Diphosphate + Squalene | endoplasmic reticulum | 2.5.1.21 | Fdft1 | -
SQLEr: Squalene epoxidase  endoplasmic reticular  NADP | H+ + NADPH + O2 + Squalene -> S Squalene 2 3 epoxide + H2O + NADP+ | endoplasmic reticulum | 1.14.13.132, 1.14.99.7, 1.14.14.17 | Sqle | -
LNSTLSr: Lanosterol synthase | S Squalene 2 3 epoxide -> Lanosterol | endoplasmic reticulum | 5.4.99.7 | Lss | -
LNS14DMr: Cytochrome P450 lanosterol 14-alpha-demethylase | 2 H+ + Lanosterol + 3 NADPH + 3 O2 -> 4 4 dimethylcholesta 8 14 24 trienol + Formate + 4 H2O + 3 NADP+ | endoplasmic reticulum | - | LOC100762189 | -
C14STRr: C-14 sterol reductase | 4 4 dimethylcholesta 8 14 24 trienol + H+ + NADPH <-> 4 4 dimethylzymosterol + NADP+ | endoplasmic reticulum | - | Tm7sf2 | -
C4STMO1r: C-4 sterol methyl oxidase (4,4-dimethylzymosterol) | 4 4 dimethylzymosterol + 3 H+ + 3 NADPH + 3 O2 -> 4 Methylzymosterol intermediate 1 + 4 H2O + 3 NADP+ | endoplasmic reticulum | - | Msmo1 | -
C3STDH1Pr: C-3 sterol dehydrogenase (4-methylzymosterol) | 4 Methylzymosterol intermediate 1 + NADP+ <-> 4 Methylzymosterol intermediate 2 + CO2 + H+ + NADPH | endoplasmic reticulum | - | Nsdhl | -
C4STMO2Pr: C-4 methyl sterol oxidase | 4 Methylzymosterol intermediate 2 + NADP+ + O2 -> CO2 + H+ + NADPH + Zymosterol intermediate 2 | endoplasmic reticulum | - | Nsdhl | -
C3STKR2r: C-3 sterol keto reductase (zymosterol) | H+ + NADPH + Zymosterol intermediate 2 -> NADP+ + Zymosterol | endoplasmic reticulum | - | Hsd17b7 | -
DHCR241r: 24-dehydrocholesterol reductase [Precursor] | FADH2 + Zymosterol -> FAD + 5alpha-cholest-8-en-3beta-ol | endoplasmic reticulum | - | Dhcr24 | -
EBP2r: 3-beta-hydroxysteroid-delta(8),delta(7)-isomerase | 5alpha-cholest-8-en-3beta-ol <-> 5alpha-Cholest-7-en-3beta-ol | endoplasmic reticulum | 5.3.3.5 | Ebp | -
LSTO2r: Lathosterol oxidase | H+ + 5alpha-Cholest-7-en-3beta-ol + NADPH + O2 -> Cholesta-5,7-dien-3beta-ol + 2 H2O + NADP+ | endoplasmic reticulum | 1.14.21.6 | Sc5d | -
DHCR72r: 7-dehydrocholesterol reductase | Cholesta-5,7-dien-3beta-ol + H+ + NADPH -> Chsterol c + NADP+ | endoplasmic reticulum | 1.3.1.21 | Dhcr7 | -
SOAT11r_cho: Sterol O-acyltransferase (acyl-Coenzyme A: cholesterol acyltransferase) 1 | R group 1 Coenzyme A + Chsterol c -> CoA + Cholesterol ester | endoplasmic reticulum | - | Soat1 or Soat2 | -
SOAT12r_cho: Sterol O-acyltransferase (acyl-Coenzyme A: cholesterol acyltransferase) 1 | R group 2 Coenzyme A + Chsterol c -> CoA + Cholesterol ester | endoplasmic reticulum | - | Soat1 or Soat2 | -
r0783: Lanosterol D24-reductase Biosynthesis of steroids EC:1.3.1.72 | 5alpha-Cholest-7-en-3beta-ol + NADP+ <-> 5alpha-Cholesta-7,24-dien-3beta-ol + H+ + NADPH | endoplasmic reticulum | 1.3.1.72 | - | -
DHCR242r: 24-dehydrocholesterol reductase [Precursor] | 5alpha-Cholesta-7,24-dien-3beta-ol + FADH2 -> FAD + 5alpha-Cholest-7-en-3beta-ol | endoplasmic reticulum | - | Dhcr24 | -
LSTO1r: Lathosterol oxidase | 5alpha-Cholesta-7,24-dien-3beta-ol + H+ + NADPH + O2 -> 7-Dehydrodesmosterol + 2 H2O + NADP+ | endoplasmic reticulum | - | Sc5d | -
DHCR71r: 7-dehydrocholesterol reductase | 7-Dehydrodesmosterol + H+ + NADPH -> Desmosterol; 3beta-cholesta-5,24-dien-3-ol + NADP+ | endoplasmic reticulum | 1.3.1.21 | Dhcr7 | -
DHCR243r: 24-dehydrocholesterol reductase [Precursor] | Desmosterol; 3beta-cholesta-5,24-dien-3-ol + FADH2 -> Chsterol c + FAD | endoplasmic reticulum | - | Dhcr24 | -
r1380: Delta24-sterol reductase Biosynthesis of steroids EC:1.3.1.72 | H+ + NADPH + Zymosterol <-> NADP+ + 5alpha-cholest-8-en-3beta-ol | endoplasmic reticulum | 1.3.1.72 | - | -
EBP1r: 3-beta-hydroxysteroid-delta(8),delta(7)-isomerase | Zymosterol -> 5alpha-Cholesta-7,24-dien-3beta-ol | endoplasmic reticulum | 5.3.3.5 | Ebp | -
C4STMO2r: C-4 methyl sterol oxidase | 4 Methylzymosterol intermediate 2 + NAD+ + O2 -> CO2 + H+ + NADH + Zymosterol intermediate 2 | endoplasmic reticulum | - | Msmo1 or Nsdhl | -
C3STDH1r: C-3 sterol dehydrogenase (4-methylzymosterol) | 4 Methylzymosterol intermediate 1 + NAD+ -> 4 Methylzymosterol intermediate 2 + CO2 + H+ + NADH | endoplasmic reticulum | 5.3.3.1 | Nsdhl | -
HMGCOAS: Hydroxymethylglutaryl CoA synthase | Acetoacetyl-CoA + Acetyl-CoA + H2O -> CoA + H+ + Hydroxymethylglutaryl CoA | cytosol | 2.3.3.10 | Hmgcs1 | -
HMGL: Hydroxymethylglutaryl-CoA lyase | Hydroxymethylglutaryl CoA -> Acetoacetate + Acetyl-CoA | cytosol | 4.1.3.4 | Hmgcll1 | -
HMGCOASm: Hydroxymethylglutaryl CoA synthase  mitochondrial | Acetoacetyl-CoA + Acetyl-CoA + H2O -> CoA + H+ + Hydroxymethylglutaryl CoA | mitochondria | 2.3.3.10 | Hmgcs2 | -
HMGLm: Hydroxymethylglutaryl-CoA lyase | Hydroxymethylglutaryl CoA -> Acetoacetate + Acetyl-CoA | mitochondria | 4.1.3.4 | Hmgcl | -
r0321: Acetoacetate:CoA ligase (AMP-forming) Butanoate metabolism EC:6.2.1.16 | Acetoacetate + ATP + CoA -> Acetoacetyl-CoA + AMP + Diphosphate | mitochondria | 6.2.1.16 | - | -

Genes: Acat1, Tm7sf2, Nsdhl, Hsd17b7, Msmo1, Soat1, Soat2, Dhcr24, Dhcr7, Fdps, Ebp, Mvd, Hmgcr, Hmgcs1, Hmgcs2, Hmgcll1, Hmgcl, Idi1, Idi2, LOC100762189, Lss, Sc5d, Mvk, Pmvk, Sqle, Fdft1